Pathway figure: MicroRNA-16 feedback loop with p53 and Wip1 can regulate cell fate determination between apoptosis and senescence in DNA damage response
Paper: MicroRNA-16 feedback loop with p53 and Wip1 can regulate cell fate determination between apoptosis and senescence in DNA damage response. Maria Vitória C. Issler, et al. PLoS One. 2017;12(10):e0185794. PMC5624635, F1
Candidate Homo sapiens genes, from OCR of the figure and alias matching: ATM, ATR, MDM2, E2F1

Caption: Elliptic nodes represent proteins and rectangular nodes represent inputs or microRNA. The input node in grey at the top of the network denotes DNA damage level. Green lines represent activations and red lines inhibitions.
